(d)CTP diphosphatase
Rhea reaction RHEA:27762

Enzyme classification: EC 3.6.1.65, (d)CTP diphosphatase; EC 3.6.1.8, ATP diphosphatase; EC 3.6.1.9, nucleotide diphosphatase
Equation: CTP + H2O = CMP + diphosphate + H(+)
Participants:
- CTP [CTP(4−)]: CHEBI:37563; formula C9H12N3O14P3, charge -4; SMILES Nc1ccn([C@@H]2O[C@H](COP(=O)([O-])OP(=O)([O-])OP(=O)([O-])[O-])[C@@H](O)[C@H]2O)c(=O)n1
- H2O [water]: CHEBI:15377; formula H2O, charge 0; SMILES O
- CMP [cytidine 5'-monophosphate(2−)]: CHEBI:60377; formula C9H12N3O8P, charge -2; SMILES Nc1ccn([C@@H]2O[C@H](COP(=O)([O-])[O-])[C@@H](O)[C@H]2O)c(=O)n1
- diphosphate [diphosphate(3−)]: CHEBI:33019; formula HO7P2, charge -3; SMILES O=P([O-])([O-])OP(=O)([O-])O
- H(+) [hydron]: CHEBI:15378; formula H, charge 1; SMILES [H+]
Reaction SMILES (left to right): NC1=NC(=O)N([C@@H]2O[C@H](COP(=O)([O-])OP(=O)([O-])OP(=O)([O-])[O-])[C@@H](O)[C@H]2O)C=C1.[H]O[H]>>NC1=NC(=O)N([C@@H]2O[C@H](COP(=O)([O-])[O-])[C@@H](O)[C@H]2O)C=C1.O=P([O-])([O-])OP(=O)([O-])O.[H+]
Status: approved, chemically balanced.
Gene Ontology function: GO:0047429 nucleoside triphosphate diphosphatase activity
Cross-references: EcoCyc RXN0-383; MetaCyc RXN0-383; KEGG R00515
Specific form of: a ribonucleoside 5'-triphosphate + H2O = a ribonucleoside 5'-phosphate + diphosphate + H(+) (RHEA:23996)

Enzymes curated in Swiss-Prot (12 proteins, 8 organisms):
- Bacillus subtilis (strain 168): maf, dTTP/UTP pyrophosphatase (Q02169; experimental; PMID:24210219)
- Escherichia coli (strain K12): nudG, CTP pyrophosphohydrolase (P77788; experimental; PMID:11053429, PMID:12509230, PMID:15381107, PMID:15823026)
- Homo sapiens (Human): ENPP3, Ectonucleotide pyrophosphatase/phosphodiesterase family member 3 (O14638; physiological direction left-to-right; experimental; PMID:29717535); ASMTL, Probable bifunctional dTTP/UTP pyrophosphatase/methyltransferase protein (O95671; experimental; PMID:24210219); ENPP1, Ectonucleotide pyrophosphatase/phosphodiesterase family member 1 (P22413; physiological direction left-to-right; by similarity)
- Mus musculus (Mouse): Enpp1, Ectonucleotide pyrophosphatase/phosphodiesterase family member 1 (P06802; physiological direction left-to-right; experimental; PMID:23027977); Enpp3, Ectonucleotide pyrophosphatase/phosphodiesterase family member 3 (Q6DYE8; physiological direction left-to-right; by similarity)
- Triticum aestivum (Wheat): NPP, Nucleotide pyrophosphatase/phosphodiesterase 1 (D9YT79; physiological direction left-to-right; experimental)
- Bos taurus (Bovine): ENPP3, Ectonucleotide pyrophosphatase/phosphodiesterase family member 3 (P15396; physiological direction left-to-right; by similarity)
- Pongo abelii (Sumatran orangutan) (Pongo pygmaeus abelii): ENPP3, Ectonucleotide pyrophosphatase/phosphodiesterase family member 3 (Q5R5M5; physiological direction left-to-right; by similarity)
- Rattus norvegicus (Rat): Enpp3, Ectonucleotide pyrophosphatase/phosphodiesterase family member 3 (P97675; physiological direction left-to-right; by similarity); Enpp1, Ectonucleotide pyrophosphatase/phosphodiesterase family member 1 (Q924C3; physiological direction left-to-right; by similarity)

Literature: PMID:24210219, PMID:11053429, PMID:12218018
